MNXR137051: Lanthionine transport via proton antiport

Reaction: PMF (MNXM01) [side 1] + L-lanthionine (MNXM732707) [side 2] = PMF (MNXM01) [side 2] + L-lanthionine (MNXM732707) [side 1]
Mass and charge balanced. Transport between compartments.
Compounds:
- PMF (MNXM01; mnx:PMF), H, charge 1, SMILES [H+]
- L-lanthionine (MNXM732707; chebi:178193), C6H12N2O4S, charge 0, SMILES [NH3+][C@@H](CSC[C@H]([NH3+])C(=O)[O-])C(=O)[O-]

The same reaction in each source database:
- ModelSEED rxn12527 (Lanthionine transport via proton antiport): H+ [inside] + Lanthionine [outside] = H+ [outside] + Lanthionine [inside]
